Cyproheptadine
Homo sapiens, Comparative Toxicogenomics Database, MeSH D003533

Cyproheptadine results in decreased secretion of protein:
- POMC, PRL (PMID 642945)

Cyproheptadine results in decreased activity of protein:
- CYP1A1 (PMID 33814510)

Cyproheptadine results in increased expression of protein:
- GH1 (PMID 642945)

Cyproheptadine results in increased activity of protein:
- HSF1 (PMID 34170685)

Cyproheptadine binds to protein:
- HTR7 (PMID 20827463)

Interactions in context:
- Cyproheptadine binds to and results in decreased activity of HTR2A protein (PMID 17031071)
- Cyproheptadine inhibits the reaction [Risperidone binds to and results in decreased activity of HTR7 protein] (PMID 20827463)
- Cyproheptadine inhibits the reaction [SLC22A2 protein results in increased uptake of 4-(4-dimethylaminostyryl)-1-methylpyridinium] (PMID 21599003)

Effects on cell and tissue processes:
- Cyproheptadine inhibits the reaction [Serotonin results in increased cell population proliferation], in Cells, Cultured (PMID 99848)
- Cyproheptadine results in decreased regulation of blood pressure, in Cardiovascular System (PMID 7915698)
- Cyproheptadine affects regulation of heart rate, in Cardiovascular System (PMID 7915698)
